Organism: Mus musculus
Source: iPTMnet
Note: the organism is that of the substrates

Substrates (phosphorylation sites) (12):
- Synpo2 (synaptopodin 2): T602 (UniProt); PMID 17923693
- Sirt1 (sirtuin 1): S649 (UniProt); PMID 19680552
- Ets1 (Ets proto-oncogene 1, transcription factor): S251 (UniProt); S282 (UniProt); S285 (UniProt); PMID 15994560
- Stat1 (signal transducer and activator of transcription 1): S727 (UniProt); PMID 11972023
- Vim (vimentin): S39 (UniProt); S83 (UniProt); PMID 1850997, 15345747
- Wee2 (WEE1 homolog 2 (S. pombe)): S15 (UniProt); PMID 16169490
- Creb1 (cAMP responsive element binding protein 1): S119 (UniProt); PMID 11970866
- Cebpb (CCAAT/enhancer binding protein beta): S276 (UniProt); PMID 1314426
- Mecp2 (methyl CpG binding protein 2): S421 (UniProt); PMID 17046689
- Pea15a (proliferation and apoptosis adaptor protein 15A): S116 (UniProt); PMID 10588860
- Adcy3 (adenylate cyclase 3): S1077 (UniProt); PMID 9768837
- Arc (activity regulated cytoskeletal-associated protein): S260 (UniProt); PMID 31151856

Enzyme: CaMK2
